A mathematical model (Homo sapiens)

62. mw3e76b10b_5420_4828_8c70_b91b767132d0: Ab_IL6 [liver] => (nothing)
   modifier: Ab_IL6 [liver]
   rate = mw88ca8d9a_f5cf_41bf_9d9d_fc48f6e1a19e * function_50(mw88ca8d9a_f5cf_41bf_9d9d_fc48f6e1a19e, mwbd1d5bc3_d4b9_4aec_9b86_6f776da20a30, mwf405687b_7401_44ec_a0d6_4a2b35c13e8a)
63. mw5d9fcd0c_ca08_4444_b509_2ea4777e0025: Ab_sR_IL6 [liver] => (nothing)
   modifier: Ab_sR_IL6 [liver]
   rate = mw88ca8d9a_f5cf_41bf_9d9d_fc48f6e1a19e * function_51(mw1d9426a3_e1e9_49e0_ad77_eb6833be398a, mw88ca8d9a_f5cf_41bf_9d9d_fc48f6e1a19e, mwbd1d5bc3_d4b9_4aec_9b86_6f776da20a30)
64. mw131e3c9d_e77d_48c0_bdbb_77b2c10aaf3d: Ab [serum] <=> Ab [liver]
   modifiers: Ab [serum], Ab [liver]
   rate = mw640ca705_e089_4c64_a5f4_9562317e8c76 * mwf345ed7a_0622_403c_b816_c8749a2c9ded - mw43ccad8c_cabf_4eaf_90d5_e06ae43be2cb * mw3667a5e1_02c9_44a0_acb4_b0431faa822d
65. mw14940d1f_6a1f_47cb_8170_801ba645f4c1: Ab [serum] <=> Ab [gut]
   modifiers: Ab [serum], Ab [gut]
   rate = mw9f83bdd3_3aa1_47ff_abd6_54e5ce60704a * mwf345ed7a_0622_403c_b816_c8749a2c9ded - mwa071fdbe_d498_4620_a7a4_940aa31c8161 * mwf7796221_1fea_4274_a93e_c00adbf5778c
66. mwa2f4d966_ae2c_4ed2_b522_12755f12ff15: Ab_IL6 [serum] <=> Ab_IL6 [liver]
   modifiers: Ab_IL6 [serum], Ab_IL6 [liver]
   rate = mw640ca705_e089_4c64_a5f4_9562317e8c76 * mw1da111f2_a036_4392_8512_015005bdcbb7 - mw43ccad8c_cabf_4eaf_90d5_e06ae43be2cb * mwf405687b_7401_44ec_a0d6_4a2b35c13e8a
67. mwb62106e7_e959_4a1d_9a00_b36d4e19a48f: Ab_sR_IL6 [serum] <=> Ab_sR_IL6 [liver]
   modifiers: Ab_sR_IL6 [serum], Ab_sR_IL6 [liver]
   rate = mw640ca705_e089_4c64_a5f4_9562317e8c76 * mwa2d8dd1c_bb9a_4552_8738_e24671651c1d - mw43ccad8c_cabf_4eaf_90d5_e06ae43be2cb * mw1d9426a3_e1e9_49e0_ad77_eb6833be398a
68. mw700e677e_d3b6_4a97_991f_279605a9abeb: Ab_IL6 [serum] <=> Ab_IL6 [gut]
   modifiers: Ab_IL6 [serum], Ab_IL6 [gut]
   rate = mw9f83bdd3_3aa1_47ff_abd6_54e5ce60704a * mw1da111f2_a036_4392_8512_015005bdcbb7 - mwa071fdbe_d498_4620_a7a4_940aa31c8161 * mw5d764bb8_5693_4ac8_9557_f65992cc5eb0
69. mwad648b6c_45ca_4f41_9747_06db1f6060fc: Ab_sR_IL6 [serum] <=> Ab_sR_IL6 [gut]
   modifiers: Ab_sR_IL6 [serum], Ab_sR_IL6 [gut]
   rate = mw9f83bdd3_3aa1_47ff_abd6_54e5ce60704a * mwa2d8dd1c_bb9a_4552_8738_e24671651c1d - mwa071fdbe_d498_4620_a7a4_940aa31c8161 * mw2f3d48e0_c9c4_4a0e_aca3_9241eb573296
70. mw2ae288ab_7d03_4a84_a024_c711ad2b77e6: Ab [liver] => (nothing)
   modifier: Ab [liver]
   rate = mw88ca8d9a_f5cf_41bf_9d9d_fc48f6e1a19e * function_52(mw3667a5e1_02c9_44a0_acb4_b0431faa822d, mw88ca8d9a_f5cf_41bf_9d9d_fc48f6e1a19e, mwbd1d5bc3_d4b9_4aec_9b86_6f776da20a30)
71. mw9629d028_fcc0_4886_9e4d_36eecdb0381d: Ab [gut] => (nothing)
   modifier: Ab [gut]
   rate = mwe9501423_9fb4_494b_b5b6_288f3fcb17b5 * function_53(mwbd1d5bc3_d4b9_4aec_9b86_6f776da20a30, mwe9501423_9fb4_494b_b5b6_288f3fcb17b5, mwf7796221_1fea_4274_a93e_c00adbf5778c)

Rules and equations
- mw0083d743_836f_4238_a17f_4602193d5bc0 = mw92d854a7_8aaf_458e_b5e2_20a63ce9b654 * mw48867e93_f170_44e8_ac7a_185b23e1bf3b / (mw08950572_81b0_4570_b2e4_b9c3462c1425 + mw48867e93_f170_44e8_ac7a_185b23e1bf3b)
- mwd5313618_89eb_4c8c_bc82_66f10f966349 = mw92d854a7_8aaf_458e_b5e2_20a63ce9b654 * mw39c2e431_fdc3_4964_be29_6ca856620b1b / (mw08950572_81b0_4570_b2e4_b9c3462c1425 + mw39c2e431_fdc3_4964_be29_6ca856620b1b)

Functions
- function_1(kRLOff, kRLOn, mw03db56ac_8dc6_4931_ae82_fef706d2ee3d, mw30ae63db_6cd3_4b6f_93ad_3350cd360bcc, mw53ffe9e6_beef_45c4_90a5_a79197ed506e, mwf626e95e_543f_41e4_aad4_c6bf60ab345b) = (kRLOn * mw30ae63db_6cd3_4b6f_93ad_3350cd360bcc * mwf626e95e_543f_41e4_aad4_c6bf60ab345b - kRLOff * mw03db56ac_8dc6_4931_ae82_fef706d2ee3d) / mw53ffe9e6_beef_45c4_90a5_a79197ed506e
- function_2(kgp130Off, kgp130On, mw03db56ac_8dc6_4931_ae82_fef706d2ee3d, mw53ffe9e6_beef_45c4_90a5_a79197ed506e, mw810ff751_fa4e_4143_bd50_169b3e325e1e, mwbbbce920_e8dd_4320_9386_fc94bfb2fc99) = (kgp130On * mw03db56ac_8dc6_4931_ae82_fef706d2ee3d * mwbbbce920_e8dd_4320_9386_fc94bfb2fc99 - kgp130Off * mw810ff751_fa4e_4143_bd50_169b3e325e1e) / mw53ffe9e6_beef_45c4_90a5_a79197ed506e
- function_3(kIL6Synth, mw53ffe9e6_beef_45c4_90a5_a79197ed506e) = kIL6Synth / mw53ffe9e6_beef_45c4_90a5_a79197ed506e
- function_4(kIL6Decay, mw53ffe9e6_beef_45c4_90a5_a79197ed506e, mwf626e95e_543f_41e4_aad4_c6bf60ab345b) = kIL6Decay * mwf626e95e_543f_41e4_aad4_c6bf60ab345b / mw53ffe9e6_beef_45c4_90a5_a79197ed506e
- function_5(kCRPDecay, mw114aa90f_5f5b_4fe8_9406_361c8489b6a1, mw53ffe9e6_beef_45c4_90a5_a79197ed506e) = kCRPDecay * mw114aa90f_5f5b_4fe8_9406_361c8489b6a1 / mw53ffe9e6_beef_45c4_90a5_a79197ed506e
- function_6(kgp130Off, kgp130On, mw4638f126_8cb8_4021_ab41_6ae195743ba0, mw80848184_e2dd_47ce_86d7_7a21479342bd, mw88ca8d9a_f5cf_41bf_9d9d_fc48f6e1a19e, mwd2d9d93a_3bd1_4f17_bac1_baba9ef2d55a) = (kgp130On * mw4638f126_8cb8_4021_ab41_6ae195743ba0 * mw80848184_e2dd_47ce_86d7_7a21479342bd - kgp130Off * mwd2d9d93a_3bd1_4f17_bac1_baba9ef2d55a) / mw88ca8d9a_f5cf_41bf_9d9d_fc48f6e1a19e
- function_7(kRLOff, kRLOn, mw0adf3eb4_a196_4c48_b10d_4e9e9faaf9e1, mw10315fa3_6f13_4618_bda8_a8694bd3c374, mw7d86cc23_a1af_44c3_bdb9_71e9b1bb2a83, mw88ca8d9a_f5cf_41bf_9d9d_fc48f6e1a19e) = (kRLOn * mw10315fa3_6f13_4618_bda8_a8694bd3c374 * mw0adf3eb4_a196_4c48_b10d_4e9e9faaf9e1 - kRLOff * mw7d86cc23_a1af_44c3_bdb9_71e9b1bb2a83) / mw88ca8d9a_f5cf_41bf_9d9d_fc48f6e1a19e
- function_8(kgp130Off, kgp130On, mw7d86cc23_a1af_44c3_bdb9_71e9b1bb2a83, mw80848184_e2dd_47ce_86d7_7a21479342bd, mw88ca8d9a_f5cf_41bf_9d9d_fc48f6e1a19e, mwd2d9d93a_3bd1_4f17_bac1_baba9ef2d55a) = (kgp130On * mw7d86cc23_a1af_44c3_bdb9_71e9b1bb2a83 * mw80848184_e2dd_47ce_86d7_7a21479342bd - kgp130Off * mwd2d9d93a_3bd1_4f17_bac1_baba9ef2d55a) / mw88ca8d9a_f5cf_41bf_9d9d_fc48f6e1a19e
- function_9(kRAct, mw88ca8d9a_f5cf_41bf_9d9d_fc48f6e1a19e, mwd2d9d93a_3bd1_4f17_bac1_baba9ef2d55a) = kRAct * mwd2d9d93a_3bd1_4f17_bac1_baba9ef2d55a / mw88ca8d9a_f5cf_41bf_9d9d_fc48f6e1a19e
- function_10(mw0eb6c959_d408_45a0_a450_928b8c5876bb, mw42054cd7_17af_46da_970c_7f99151906ad, mw88ca8d9a_f5cf_41bf_9d9d_fc48f6e1a19e, mw9442cd0e_4d7c_4ba6_a695_f84919bdf569, mwe8fc1900_f07d_468b_b5c8_15400a583c3d) = mw9442cd0e_4d7c_4ba6_a695_f84919bdf569 * mw0eb6c959_d408_45a0_a450_928b8c5876bb * mw42054cd7_17af_46da_970c_7f99151906ad / (mwe8fc1900_f07d_468b_b5c8_15400a583c3d + mw42054cd7_17af_46da_970c_7f99151906ad) / mw88ca8d9a_f5cf_41bf_9d9d_fc48f6e1a19e
- function_11(mw39c2e431_fdc3_4964_be29_6ca856620b1b, mw88ca8d9a_f5cf_41bf_9d9d_fc48f6e1a19e, mwd36b0261_2480_4cab_9222_2cf8fb0e65dc, mwfd291862_195f_4979_94b5_b4e5ae1b7d52) = mwd36b0261_2480_4cab_9222_2cf8fb0e65dc * mw39c2e431_fdc3_4964_be29_6ca856620b1b / (mwfd291862_195f_4979_94b5_b4e5ae1b7d52 + mw39c2e431_fdc3_4964_be29_6ca856620b1b) / mw88ca8d9a_f5cf_41bf_9d9d_fc48f6e1a19e
- function_12(kRdeg, mw10315fa3_6f13_4618_bda8_a8694bd3c374, mw88ca8d9a_f5cf_41bf_9d9d_fc48f6e1a19e) = kRdeg * mw10315fa3_6f13_4618_bda8_a8694bd3c374 / mw88ca8d9a_f5cf_41bf_9d9d_fc48f6e1a19e
- function_13(kRint, mw7d86cc23_a1af_44c3_bdb9_71e9b1bb2a83, mw88ca8d9a_f5cf_41bf_9d9d_fc48f6e1a19e) = kRint * mw7d86cc23_a1af_44c3_bdb9_71e9b1bb2a83 / mw88ca8d9a_f5cf_41bf_9d9d_fc48f6e1a19e
- function_14(kRint, mw88ca8d9a_f5cf_41bf_9d9d_fc48f6e1a19e, mwd2d9d93a_3bd1_4f17_bac1_baba9ef2d55a) = kRint * mwd2d9d93a_3bd1_4f17_bac1_baba9ef2d55a / mw88ca8d9a_f5cf_41bf_9d9d_fc48f6e1a19e
- function_15(mw0eb6c959_d408_45a0_a450_928b8c5876bb, mw88ca8d9a_f5cf_41bf_9d9d_fc48f6e1a19e, mwf44f7f27_5bb1_4c7f_8964_560fa5e1743a) = mwf44f7f27_5bb1_4c7f_8964_560fa5e1743a * mw0eb6c959_d408_45a0_a450_928b8c5876bb / mw88ca8d9a_f5cf_41bf_9d9d_fc48f6e1a19e
- function_16(kRsynth, mw88ca8d9a_f5cf_41bf_9d9d_fc48f6e1a19e) = kRsynth / mw88ca8d9a_f5cf_41bf_9d9d_fc48f6e1a19e
- function_17(kgp130Off, kgp130On, mw7becb5fe_8da8_4285_a821_0d77ad811b62, mw824bc3d4_1ac3_4912_9b51_8f14ff1c96b9, mw8c9107e6_f51d_442d_b2dc_2bfdbb8482ca, mwe9501423_9fb4_494b_b5b6_288f3fcb17b5) = (kgp130On * mw7becb5fe_8da8_4285_a821_0d77ad811b62 * mw8c9107e6_f51d_442d_b2dc_2bfdbb8482ca - kgp130Off * mw824bc3d4_1ac3_4912_9b51_8f14ff1c96b9) / mwe9501423_9fb4_494b_b5b6_288f3fcb17b5
- function_18(kRAct, mw824bc3d4_1ac3_4912_9b51_8f14ff1c96b9, mwe9501423_9fb4_494b_b5b6_288f3fcb17b5) = kRAct * mw824bc3d4_1ac3_4912_9b51_8f14ff1c96b9 / mwe9501423_9fb4_494b_b5b6_288f3fcb17b5
- function_19(mw2b255f94_8018_4b99_bde8_918eeac45446, mw6cce2109_0e32_4dd9_98ec_41173e8ef07d, mw9442cd0e_4d7c_4ba6_a695_f84919bdf569, mwe8fc1900_f07d_468b_b5c8_15400a583c3d, mwe9501423_9fb4_494b_b5b6_288f3fcb17b5) = mw9442cd0e_4d7c_4ba6_a695_f84919bdf569 * mw6cce2109_0e32_4dd9_98ec_41173e8ef07d * mw2b255f94_8018_4b99_bde8_918eeac45446 / (mwe8fc1900_f07d_468b_b5c8_15400a583c3d + mw2b255f94_8018_4b99_bde8_918eeac45446) / mwe9501423_9fb4_494b_b5b6_288f3fcb17b5
- function_20(mw48867e93_f170_44e8_ac7a_185b23e1bf3b, mwd36b0261_2480_4cab_9222_2cf8fb0e65dc, mwe9501423_9fb4_494b_b5b6_288f3fcb17b5, mwfd291862_195f_4979_94b5_b4e5ae1b7d52) = mwd36b0261_2480_4cab_9222_2cf8fb0e65dc * mw48867e93_f170_44e8_ac7a_185b23e1bf3b / (mwfd291862_195f_4979_94b5_b4e5ae1b7d52 + mw48867e93_f170_44e8_ac7a_185b23e1bf3b) / mwe9501423_9fb4_494b_b5b6_288f3fcb17b5
- function_21(kRint, mw824bc3d4_1ac3_4912_9b51_8f14ff1c96b9, mwe9501423_9fb4_494b_b5b6_288f3fcb17b5) = kRint * mw824bc3d4_1ac3_4912_9b51_8f14ff1c96b9 / mwe9501423_9fb4_494b_b5b6_288f3fcb17b5
- function_22(mw6cce2109_0e32_4dd9_98ec_41173e8ef07d, mwe9501423_9fb4_494b_b5b6_288f3fcb17b5, mwf44f7f27_5bb1_4c7f_8964_560fa5e1743a) = mwf44f7f27_5bb1_4c7f_8964_560fa5e1743a * mw6cce2109_0e32_4dd9_98ec_41173e8ef07d / mwe9501423_9fb4_494b_b5b6_288f3fcb17b5
- function_23(mw0eb6c959_d408_45a0_a450_928b8c5876bb, mw1667a8e0_9d20_4e59_ba51_596148aba787, mw88ca8d9a_f5cf_41bf_9d9d_fc48f6e1a19e, mwfcf06900_5f2f_4bb3_bb1f_12023612b8a8) = mw1667a8e0_9d20_4e59_ba51_596148aba787 * mw0eb6c959_d408_45a0_a450_928b8c5876bb / (mwfcf06900_5f2f_4bb3_bb1f_12023612b8a8 + mw0eb6c959_d408_45a0_a450_928b8c5876bb) / mw88ca8d9a_f5cf_41bf_9d9d_fc48f6e1a19e
- function_24(mw1667a8e0_9d20_4e59_ba51_596148aba787, mw6cce2109_0e32_4dd9_98ec_41173e8ef07d, mwe9501423_9fb4_494b_b5b6_288f3fcb17b5, mwfcf06900_5f2f_4bb3_bb1f_12023612b8a8) = mw1667a8e0_9d20_4e59_ba51_596148aba787 * mw6cce2109_0e32_4dd9_98ec_41173e8ef07d / (mwfcf06900_5f2f_4bb3_bb1f_12023612b8a8 + mw6cce2109_0e32_4dd9_98ec_41173e8ef07d) / mwe9501423_9fb4_494b_b5b6_288f3fcb17b5
- function_25(kRsynth, mw88ca8d9a_f5cf_41bf_9d9d_fc48f6e1a19e) = kRsynth / mw88ca8d9a_f5cf_41bf_9d9d_fc48f6e1a19e
- function_26(kRdeg, mw80848184_e2dd_47ce_86d7_7a21479342bd, mw88ca8d9a_f5cf_41bf_9d9d_fc48f6e1a19e) = kRdeg * mw80848184_e2dd_47ce_86d7_7a21479342bd / mw88ca8d9a_f5cf_41bf_9d9d_fc48f6e1a19e
- function_27(kRsynth, mwe9501423_9fb4_494b_b5b6_288f3fcb17b5) = kRsynth / mwe9501423_9fb4_494b_b5b6_288f3fcb17b5
- function_28(kRdeg, mw8c9107e6_f51d_442d_b2dc_2bfdbb8482ca, mwe9501423_9fb4_494b_b5b6_288f3fcb17b5) = kRdeg * mw8c9107e6_f51d_442d_b2dc_2bfdbb8482ca / mwe9501423_9fb4_494b_b5b6_288f3fcb17b5
- function_29(kRLOff, kRLOn, mw2c9b0499_3325_4394_8af3_bbf653a944a0, mw7becb5fe_8da8_4285_a821_0d77ad811b62, mwd31f52cc_04e7_40e0_885f_c7b2d9e62215, mwe9501423_9fb4_494b_b5b6_288f3fcb17b5) = (kRLOn * mwd31f52cc_04e7_40e0_885f_c7b2d9e62215 * mw2c9b0499_3325_4394_8af3_bbf653a944a0 - kRLOff * mw7becb5fe_8da8_4285_a821_0d77ad811b62) / mwe9501423_9fb4_494b_b5b6_288f3fcb17b5
- function_30(kRLOff, kRLOn, mw0adf3eb4_a196_4c48_b10d_4e9e9faaf9e1, mw2e464cf3_a09c_4b7c_9f3c_06720016a48e, mw4638f126_8cb8_4021_ab41_6ae195743ba0, mw88ca8d9a_f5cf_41bf_9d9d_fc48f6e1a19e) = (kRLOn * mw2e464cf3_a09c_4b7c_9f3c_06720016a48e * mw0adf3eb4_a196_4c48_b10d_4e9e9faaf9e1 - kRLOff * mw4638f126_8cb8_4021_ab41_6ae195743ba0) / mw88ca8d9a_f5cf_41bf_9d9d_fc48f6e1a19e
- function_31(mw862f1480_c60c_4863_a565_b2c1c77e238e, mw88ca8d9a_f5cf_41bf_9d9d_fc48f6e1a19e, mwd5313618_89eb_4c8c_bc82_66f10f966349) = mw862f1480_c60c_4863_a565_b2c1c77e238e * mwd5313618_89eb_4c8c_bc82_66f10f966349 / mw88ca8d9a_f5cf_41bf_9d9d_fc48f6e1a19e
- function_32(mw53ffe9e6_beef_45c4_90a5_a79197ed506e, mw65c85954_5ca0_4df2_9e22_ff2aa3fbe3f1) = mw65c85954_5ca0_4df2_9e22_ff2aa3fbe3f1 / mw53ffe9e6_beef_45c4_90a5_a79197ed506e
- function_33(kgp130Off, kgp130On, mw6335d5d7_c7b0_4bc0_b883_f7ee4915c2c3, mw7becb5fe_8da8_4285_a821_0d77ad811b62, mwd65b5b39_dc1b_4e77_a999_67277a880e5e, mwe9501423_9fb4_494b_b5b6_288f3fcb17b5) = (kgp130On * mwd65b5b39_dc1b_4e77_a999_67277a880e5e * mw7becb5fe_8da8_4285_a821_0d77ad811b62 - kgp130Off * mw6335d5d7_c7b0_4bc0_b883_f7ee4915c2c3) / mwe9501423_9fb4_494b_b5b6_288f3fcb17b5
- function_34(kgp130Off, kgp130On, mw147d30ec_478e_4090_b496_128a131d29eb, mw4638f126_8cb8_4021_ab41_6ae195743ba0, mw88ca8d9a_f5cf_41bf_9d9d_fc48f6e1a19e, mwab41493c_6349_45f1_a226_3030cfed0e06) = (kgp130On * mw4638f126_8cb8_4021_ab41_6ae195743ba0 * mw147d30ec_478e_4090_b496_128a131d29eb - kgp130Off * mwab41493c_6349_45f1_a226_3030cfed0e06) / mw88ca8d9a_f5cf_41bf_9d9d_fc48f6e1a19e
- function_35(mw53ffe9e6_beef_45c4_90a5_a79197ed506e, mwc4c58db7_5535_4590_aaa5_bbc8ed53cdab) = mwc4c58db7_5535_4590_aaa5_bbc8ed53cdab / mw53ffe9e6_beef_45c4_90a5_a79197ed506e
- function_36(mw30ae63db_6cd3_4b6f_93ad_3350cd360bcc, mw53ffe9e6_beef_45c4_90a5_a79197ed506e, mw88a75379_f9a1_4acc_baeb_94c32bb736a5) = mw88a75379_f9a1_4acc_baeb_94c32bb736a5 * mw30ae63db_6cd3_4b6f_93ad_3350cd360bcc / mw53ffe9e6_beef_45c4_90a5_a79197ed506e
- function_37(mw1f41474c_c399_4a60_a53a_9926dd092e8d, mw53ffe9e6_beef_45c4_90a5_a79197ed506e) = mw1f41474c_c399_4a60_a53a_9926dd092e8d / mw53ffe9e6_beef_45c4_90a5_a79197ed506e
- function_38(mw53ffe9e6_beef_45c4_90a5_a79197ed506e, mwbbbce920_e8dd_4320_9386_fc94bfb2fc99, mwbcb5a310_9b67_405e_89ec_43d25e8cc93d) = mwbcb5a310_9b67_405e_89ec_43d25e8cc93d * mwbbbce920_e8dd_4320_9386_fc94bfb2fc99 / mw53ffe9e6_beef_45c4_90a5_a79197ed506e
- function_39(mwa8d72918_f6c2_4d81_bf3b_fc2b464d5e69, mwe9501423_9fb4_494b_b5b6_288f3fcb17b5) = mwa8d72918_f6c2_4d81_bf3b_fc2b464d5e69 / mwe9501423_9fb4_494b_b5b6_288f3fcb17b5
- function_40(mw06241335_b5f2_47ed_bdcc_ef77b68a2b98, mw2c9b0499_3325_4394_8af3_bbf653a944a0, mwe9501423_9fb4_494b_b5b6_288f3fcb17b5) = mw06241335_b5f2_47ed_bdcc_ef77b68a2b98 * mw2c9b0499_3325_4394_8af3_bbf653a944a0 / mwe9501423_9fb4_494b_b5b6_288f3fcb17b5
- function_41(mw114aa90f_5f5b_4fe8_9406_361c8489b6a1, mw53ffe9e6_beef_45c4_90a5_a79197ed506e, mw5832a2dc_ee18_44df_aa59_ccb21cb74df2) = mw5832a2dc_ee18_44df_aa59_ccb21cb74df2 * mw114aa90f_5f5b_4fe8_9406_361c8489b6a1 / mw53ffe9e6_beef_45c4_90a5_a79197ed506e
- function_43(mw1da111f2_a036_4392_8512_015005bdcbb7, mw53ffe9e6_beef_45c4_90a5_a79197ed506e, mwbd1d5bc3_d4b9_4aec_9b86_6f776da20a30) = mwbd1d5bc3_d4b9_4aec_9b86_6f776da20a30 * mw1da111f2_a036_4392_8512_015005bdcbb7 / mw53ffe9e6_beef_45c4_90a5_a79197ed506e
- function_45(mw53ffe9e6_beef_45c4_90a5_a79197ed506e, mwbd1d5bc3_d4b9_4aec_9b86_6f776da20a30, mwf345ed7a_0622_403c_b816_c8749a2c9ded) = mwbd1d5bc3_d4b9_4aec_9b86_6f776da20a30 * mwf345ed7a_0622_403c_b816_c8749a2c9ded / mw53ffe9e6_beef_45c4_90a5_a79197ed506e
- function_47(mw5d764bb8_5693_4ac8_9557_f65992cc5eb0, mwbd1d5bc3_d4b9_4aec_9b86_6f776da20a30, mwe9501423_9fb4_494b_b5b6_288f3fcb17b5) = mwbd1d5bc3_d4b9_4aec_9b86_6f776da20a30 * mw5d764bb8_5693_4ac8_9557_f65992cc5eb0 / mwe9501423_9fb4_494b_b5b6_288f3fcb17b5
- function_50(mw88ca8d9a_f5cf_41bf_9d9d_fc48f6e1a19e, mwbd1d5bc3_d4b9_4aec_9b86_6f776da20a30, mwf405687b_7401_44ec_a0d6_4a2b35c13e8a) = mwbd1d5bc3_d4b9_4aec_9b86_6f776da20a30 * mwf405687b_7401_44ec_a0d6_4a2b35c13e8a / mw88ca8d9a_f5cf_41bf_9d9d_fc48f6e1a19e
- function_52(mw3667a5e1_02c9_44a0_acb4_b0431faa822d, mw88ca8d9a_f5cf_41bf_9d9d_fc48f6e1a19e, mwbd1d5bc3_d4b9_4aec_9b86_6f776da20a30) = mwbd1d5bc3_d4b9_4aec_9b86_6f776da20a30 * mw3667a5e1_02c9_44a0_acb4_b0431faa822d / mw88ca8d9a_f5cf_41bf_9d9d_fc48f6e1a19e
- function_53(mwbd1d5bc3_d4b9_4aec_9b86_6f776da20a30, mwe9501423_9fb4_494b_b5b6_288f3fcb17b5, mwf7796221_1fea_4274_a93e_c00adbf5778c) = mwbd1d5bc3_d4b9_4aec_9b86_6f776da20a30 * mwf7796221_1fea_4274_a93e_c00adbf5778c / mwe9501423_9fb4_494b_b5b6_288f3fcb17b5
- function_51(mw1d9426a3_e1e9_49e0_ad77_eb6833be398a, mw88ca8d9a_f5cf_41bf_9d9d_fc48f6e1a19e, mwbd1d5bc3_d4b9_4aec_9b86_6f776da20a30) = mwbd1d5bc3_d4b9_4aec_9b86_6f776da20a30 * mw1d9426a3_e1e9_49e0_ad77_eb6833be398a / mw88ca8d9a_f5cf_41bf_9d9d_fc48f6e1a19e
- function_42(mw1c4bc9c3_52ad_4ef7_bf7f_97b0e2101ead, mw1da111f2_a036_4392_8512_015005bdcbb7, mw53ffe9e6_beef_45c4_90a5_a79197ed506e, mwa09d6284_843e_404e_abbb_052fbb535197, mwf345ed7a_0622_403c_b816_c8749a2c9ded, mwf626e95e_543f_41e4_aad4_c6bf60ab345b) = (mwa09d6284_843e_404e_abbb_052fbb535197 * mwf626e95e_543f_41e4_aad4_c6bf60ab345b * mwf345ed7a_0622_403c_b816_c8749a2c9ded - mw1c4bc9c3_52ad_4ef7_bf7f_97b0e2101ead * mw1da111f2_a036_4392_8512_015005bdcbb7) / mw53ffe9e6_beef_45c4_90a5_a79197ed506e
- function_44(mw53ffe9e6_beef_45c4_90a5_a79197ed506e, mwa2d8dd1c_bb9a_4552_8738_e24671651c1d, mwbd1d5bc3_d4b9_4aec_9b86_6f776da20a30) = mwbd1d5bc3_d4b9_4aec_9b86_6f776da20a30 * mwa2d8dd1c_bb9a_4552_8738_e24671651c1d / mw53ffe9e6_beef_45c4_90a5_a79197ed506e
- function_49(mw0adf3eb4_a196_4c48_b10d_4e9e9faaf9e1, mw1c4bc9c3_52ad_4ef7_bf7f_97b0e2101ead, mw3667a5e1_02c9_44a0_acb4_b0431faa822d, mw88ca8d9a_f5cf_41bf_9d9d_fc48f6e1a19e, mwa09d6284_843e_404e_abbb_052fbb535197, mwf405687b_7401_44ec_a0d6_4a2b35c13e8a) = (mwa09d6284_843e_404e_abbb_052fbb535197 * mw3667a5e1_02c9_44a0_acb4_b0431faa822d * mw0adf3eb4_a196_4c48_b10d_4e9e9faaf9e1 - mw1c4bc9c3_52ad_4ef7_bf7f_97b0e2101ead * mwf405687b_7401_44ec_a0d6_4a2b35c13e8a) / mw88ca8d9a_f5cf_41bf_9d9d_fc48f6e1a19e
- function_48(mw1c4bc9c3_52ad_4ef7_bf7f_97b0e2101ead, mw2c9b0499_3325_4394_8af3_bbf653a944a0, mw5d764bb8_5693_4ac8_9557_f65992cc5eb0, mwa09d6284_843e_404e_abbb_052fbb535197, mwe9501423_9fb4_494b_b5b6_288f3fcb17b5, mwf7796221_1fea_4274_a93e_c00adbf5778c) = (mwa09d6284_843e_404e_abbb_052fbb535197 * mwf7796221_1fea_4274_a93e_c00adbf5778c * mw2c9b0499_3325_4394_8af3_bbf653a944a0 - mw1c4bc9c3_52ad_4ef7_bf7f_97b0e2101ead * mw5d764bb8_5693_4ac8_9557_f65992cc5eb0) / mwe9501423_9fb4_494b_b5b6_288f3fcb17b5
- function_46(mw2f3d48e0_c9c4_4a0e_aca3_9241eb573296, mwbd1d5bc3_d4b9_4aec_9b86_6f776da20a30, mwe9501423_9fb4_494b_b5b6_288f3fcb17b5) = mwbd1d5bc3_d4b9_4aec_9b86_6f776da20a30 * mw2f3d48e0_c9c4_4a0e_aca3_9241eb573296 / mwe9501423_9fb4_494b_b5b6_288f3fcb17b5

Parameters
kRLOn = 0.384; kRLOff = 1.92; kgp130On = 20.52; kgp130Off = 1.026; kRAct = 155; kRint = 1.96; kRsynth = 0.0685; kRdeg (kRintBasal) = 0.1561; kIL6Synth (ksynthIL6) = 0.0011; kIL6Decay (kdegIL6) = 34.82; kCRPDecay (kdegCRP) = 0.36; mwfd291862_195f_4979_94b5_b4e5ae1b7d52 (KmSTATDephos) = 5.34
mwd36b0261_2480_4cab_9222_2cf8fb0e65dc (VmSTATDephos) = 0.62; mw1667a8e0_9d20_4e59_ba51_596148aba787 (VmRDephos) = 0.525; mwfcf06900_5f2f_4bb3_bb1f_12023612b8a8 (KmRDephos) = 155.3; mw9442cd0e_4d7c_4ba6_a695_f84919bdf569 (kcatSTATPhos) = 145; mwe8fc1900_f07d_468b_b5c8_15400a583c3d (KmSTATPhos) = 219; mw08950572_81b0_4570_b2e4_b9c3462c1425 (KmProtSynth) = 10; mw92d854a7_8aaf_458e_b5e2_20a63ce9b654 (VmProtSynth) = 330; mw862f1480_c60c_4863_a565_b2c1c77e238e (kCRPSecretion) = 0.5; mw65c85954_5ca0_4df2_9e22_ff2aa3fbe3f1 (ksynthCRP) = 0.42; mwc4c58db7_5535_4590_aaa5_bbc8ed53cdab (ksynthsR) = 0.1; mw88a75379_f9a1_4acc_baeb_94c32bb736a5 (kdegsR) = 0.3; mw1f41474c_c399_4a60_a53a_9926dd092e8d (ksynthsgp130) = 3.9
mwbcb5a310_9b67_405e_89ec_43d25e8cc93d (kdegsgp130) = 1; mwa8d72918_f6c2_4d81_bf3b_fc2b464d5e69 (ksynthIL6Gut) = 0.0017; mw06241335_b5f2_47ed_bdcc_ef77b68a2b98 (kdegIL6Gut) = 1; mwce10678d_8197_408c_ad47_1daec8104cd8 (kdistTissueToSerum) = 0.8473; mwc67e1333_079a_4bea_9b4f_0a1b15ddd7bb (kdistSerumToTissue) = 1.2125; mw5832a2dc_ee18_44df_aa59_ccb21cb74df2 (kRShedding) = 0.0054; mwf44f7f27_5bb1_4c7f_8964_560fa5e1743a (kintActiveR) = 0.01; mwa09d6284_843e_404e_abbb_052fbb535197 (kIL6AbBind) = 1000; mw1c4bc9c3_52ad_4ef7_bf7f_97b0e2101ead (kIL6AbUnbind) = 2.5; mw640ca705_e089_4c64_a5f4_9562317e8c76 (kAbSerumToLiver) = 0.0208333; mw43ccad8c_cabf_4eaf_90d5_e06ae43be2cb (kAbLiverToSerum) = 0.0208333; mw9f83bdd3_3aa1_47ff_abd6_54e5ce60704a (kAbSerumToGut) = 0.0104167
mwa071fdbe_d498_4620_a7a4_940aa31c8161 (kAbGutToSerum) = 0.0208333; mw2c605ff5_50f5_45f2_a70c_53fcd866d14c (VSerum) = 2.88; mwc691d0d1_8c1b_4ce4_85c6_1315c42e97b1 (VLiver) = 2.88; mwa8283449_0e21_41a1_baac_ebf697b3555a (VGut) = 1.44; mw6729db10_c577_4319_b355_2e3f11c0f942 (VPeriph) = 0.576; mw434adaf5_cef0_4a33_9ad2_a4e49e1fd825 (QSerumLiver) = 0.06; mw6a5e10a9_d442_4dde_8ec3_6a26c9807374 (QSerumGut) = 0.03; mw1366c3b5_e79b_44a7_93cc_ee09d383eabf (QSerumPeriph) = 0.001; mwf67caf9d_2f4b_4986_abf2_e6090bbb72ce (kAbSerumToPeriph) = 0.000347222; mw4aea26f6_8860_414c_97f5_40d325196f2e (kAbPeriphToSerum) = 0.00173611; mwbd1d5bc3_d4b9_4aec_9b86_6f776da20a30 (kdegAb) = 0.0018; mw427cd601_2c01_42ea_85dc_ab7c5a601fd8 (infusionTime) = 1
parameter_1 (Dose) = 100; Metabolite_6 (Initial for Ab) = 1e-26; ModelValue_48 (Initial for Dose) = 100

Initial assignments
- mw640ca705_e089_4c64_a5f4_9562317e8c76 = mw434adaf5_cef0_4a33_9ad2_a4e49e1fd825 / mw2c605ff5_50f5_45f2_a70c_53fcd866d14c
- mw43ccad8c_cabf_4eaf_90d5_e06ae43be2cb = mw434adaf5_cef0_4a33_9ad2_a4e49e1fd825 / mwc691d0d1_8c1b_4ce4_85c6_1315c42e97b1
- mw9f83bdd3_3aa1_47ff_abd6_54e5ce60704a = mw6a5e10a9_d442_4dde_8ec3_6a26c9807374 / mw2c605ff5_50f5_45f2_a70c_53fcd866d14c
- mwa071fdbe_d498_4620_a7a4_940aa31c8161 = mw6a5e10a9_d442_4dde_8ec3_6a26c9807374 / mwa8283449_0e21_41a1_baac_ebf697b3555a
- mwf67caf9d_2f4b_4986_abf2_e6090bbb72ce = mw1366c3b5_e79b_44a7_93cc_ee09d383eabf / mw2c605ff5_50f5_45f2_a70c_53fcd866d14c
- mw4aea26f6_8860_414c_97f5_40d325196f2e = mw1366c3b5_e79b_44a7_93cc_ee09d383eabf / mw6729db10_c577_4319_b355_2e3f11c0f942
- Metabolite_6 = mwf345ed7a_0622_403c_b816_c8749a2c9ded
- ModelValue_48 = parameter_1

Events
- Week0: when time >= 0.1, set mwf345ed7a_0622_403c_b816_c8749a2c9ded = mwf345ed7a_0622_403c_b816_c8749a2c9ded + ModelValue_48 * 2.346
- Week4: when time >= 672, set mwf345ed7a_0622_403c_b816_c8749a2c9ded = mwf345ed7a_0622_403c_b816_c8749a2c9ded + ModelValue_48 * 2.346
- Week8: when time >= 1344, set mwf345ed7a_0622_403c_b816_c8749a2c9ded = mwf345ed7a_0622_403c_b816_c8749a2c9ded + ModelValue_48 * 2.346
- Week12: when time >= 2016, set mwf345ed7a_0622_403c_b816_c8749a2c9ded = Metabolite_6 + ModelValue_48 * 2.346

This is Dwivedi2014 - Healthy Volunteer IL6 Model (BioModels BIOMD0000000534).

Organism: Homo sapiens
Publication: PMID 24402116
Annotated as: GO:0007259, GO:0004915, DOID:8778, Reactome REACT_27307.1

Dwivedi2014 - Healthy Volunteer IL6 Model
This model is comprised of four models:
[BIOMD0000000534] Healthy Volunteer model
[BIOMD0000000535] Crohn's Disease - IL-6 Antibody
[BIOMD0000000536] Crohn's Disease - sgp130FC
[BIOMD0000000537] Crohn's Disease - IL-6Ra Antibody
Possible avenues for Interleukin-6 (IL-6) inhibition in treating Crohn's disease are compared here. Each model refers to separate ligands. The system simulates differential activity of the ligands on the signalling of IL-6. This affects Signal Transducer and Activator of Transcription 3 (STAT3) activity on the production of biomarker C-Reactive Protein (CRP) expression.
Figures referring to this Healthy Volunteer model are 2c and 2d.
This model is described in the article:
A multiscale model of interleukin-6-mediated immune regulation in Crohn's disease and its application in drug discovery and development.
Dwivedi G, Fitz L, Hegen M, Martin SW, Harrold J, Heatherington A, Li C.
CPT Pharmacometrics Syst Pharmacol 2014; 3: e89
Abstract:
In this study, we have developed a multiscale systems model of interleukin (IL)-6-mediated immune regulation in Crohn's disease, by integrating intracellular signaling with organ-level dynamics of pharmacological markers underlying the disease. This model was linked to a general pharmacokinetic model for therapeutic monoclonal antibodies and used to comparatively study various biotherapeutic strategies targeting IL-6-mediated signaling in Crohn's disease. Our work illustrates techniques to develop mechanistic models of disease biology to study drug-system interaction. Despite a sparse training data set, predictions of the model were qualitatively validated by clinical biomarker data from a pilot trial with tocilizumab. Model-based analysis suggests that strategies targeting IL-6, IL-6R?, or the IL-6/sIL-6R? complex are less effective at suppressing pharmacological markers of Crohn's than dual targeting the IL-6/sIL-6R? complex in addition to IL-6 or IL-6R?. The potential value of multiscale system pharmacology modeling in drug discovery and development is also discussed.CPT: Pharmacometrics & Systems Pharmacology (2014) 3, e89; doi:10.1038/psp.2013.64; advance online publication 8 January 2014. (part 2 of 2)